NABP1 (oligonucleotide/oligosaccharide-binding fold containing 2A)
Signalling relations curated in SPIKE. Organism: Homo sapiens.

Interacts with: INTS3 [PMID 19605351]; ssDNA [PMID 19605351]